A biochemical reaction

## Equation
L-Tryptophan + Tetrahydrobiopterin + Oxygen <=> 5-Hydroxy-L-tryptophan + 4a-Hydroxytetrahydrobiopterin

## Compounds
  Oxygen (C00007, O2)
  L-Tryptophan (C00078, C11H12N2O2)
  Tetrahydrobiopterin (C00272, C9H15N5O3)
  5-Hydroxy-L-tryptophan (C00643, C11H12N2O3)
  4a-Hydroxytetrahydrobiopterin (C15522, C9H15N5O4)

## Substrate-product pairs
  L-Tryptophan / 5-Hydroxy-L-tryptophan (RC00490)

## Pathways
  Folate biosynthesis (map00790)
  Metabolic pathways (map01100)

This reaction is L-tryptophan,tetrahydrobiopterin:oxygen oxidoreductase(5-hydroxylating).
KEGG reaction R07213

## Enzymes
  tryptophan 5-monooxygenase (EC 1.14.16.4)

## Orthologs
  tryptophan 5-monooxygenase (TPH1_2, K00502): human TPH2, TPH1

## Cross-references
  RHEA: 16712
